Organism: Homo sapiens
Assembly: Heterooctamer

Components:
- SEPTIN6 (Septin-6, UniProt Q14141), 2 copies
- SEPTIN2 (Septin-2, UniProt Q15019), 2 copies
- SEPTIN7 (Septin-7, UniProt Q16181), 2 copies
- SEPTIN9 (Septin-9, UniProt Q9UHD8), 2 copies

PDB structures: 7M6J
EMDB maps: EMD-23698
Evidence: physical interaction evidence used in manual assertion (ECO:0000353); intact:EBI-59047598
References: PMID 33039354, PMID 36562751, PMID 35309913, PMID 36127729

Complex: Septin complex, octamer variant, SEPT2-SEPT6-SEPT-7-SEPT9
Complex Portal accession: CPX-25758
Also called: SEPT2:SEPT6:SEPT7:SEPT9 complex

Cytoskeletal complex that polymerizes to form filaments. Mediates organization of the cytoskeleton, vesicle transport and fusion, chromosome alignment and segregation, and cytokinesis. Septin complexes also bind and bundle filamentous actin, anchoring and stabilizing actin filaments at the plasma membrane. Septins play wide ranging roles in development and homeostatic biological processes such as cell motility, sperm integrity, neuron development, tissue morphogenesis, and host-pathogen interactions. Septins are thought to play a protective role in stabilizing epithelial and endothelial barriers to limit immune cell exposure during tissue inflammation in response to enironmental pathogens. Mutations in septins have also been implicated in cancer and neurodegenerative diseases.

Properties: Septin rods polymerize by end-to-end and lateral joining into non-polar linear filaments to form higher order structures such as rings, sheets, and gauzes. Alternating interactions between the short GTP-binding domains (G domains) or between the n- and c-termini of the the basic building block (2:2:2:2) enables assembly into the higher order structures.

Gene Ontology: cytoskeleton organization (GO:0007010); septin complex (GO:0031105); GTPase activity (GO:0003924)